Organism: Prochlorococcus marinus subsp. pastoris (strain CCMP1986 / NIES-2087 / MED4)

Sub-pathway: S-adenosyl-L-methionine from L-methionine
Step 1 of 1: S-adenosylmethionine synthase, gene metK (PMM0311), UniProt Q7V2Y8, EC 2.5.1.6
  L-methionine + ATP + H2O = S-adenosyl-L-methionine + phosphate + diphosphate [RHEA:21080]
  Cofactors: Mg(2+), K(+)
  Location: Cytoplasm
  Evidence for the pathway: by sequence model

Pathway: S-adenosyl-L-methionine biosynthesis (amino-acid biosynthesis) in Prochlorococcus marinus subsp. pastoris (strain CCMP1986 / NIES-2087 / MED4).
